Organisms with evidence: Homo sapiens, Ricinus communis, Glycine max, Arabidopsis thaliana
Source: PlantCyc 17.0

Steps:
1. a phosphatidylserine + ethanolamine <=> a phosphatidylethanolamine + L-serine (EC 2.7.8.29)
   no enzyme is linked to this step in the database

This is the pathway phosphatidylethanolamine biosynthesis III

Identifier: PWY-6273
Pathway class: Phosphatidylethanolamine Biosynthesis
Expected taxonomic range: Eukaryota
References: PMID 17449644

Summary:
Phospholipids are the major structural components of biological membranes in plants, animals, and yeasts. In plants, phospholipids predominate extra-chloroplast membranes including the plasma membrane, mitochondria membrane, endoplasmic reticulum, and microsomal membrane, with phosphatidylcholine and phosphatidylethanolamine being the major constituents. Phospholipids are mostly synthesized in the endoplasmic reticulum membrane. Once synthesized, they are transported to other phospholipid containing membranes. At least three different pathways contribute to the biosynthesis of an L-1-phosphatidylethanolamine in plants: The decarboxylation pathway (phosphatidylethanolamine biosynthesis I), the O-phosphoethanolamine transfer pathway (phosphatidylethanolamine biosynthesis II), and the base (head group) exchange pathway (phosphatidylethanolamine biosynthesis III). The phosphoethanolamine transfer pathway is believed to be the major pathway in plants.
